Organism: Salmonella typhi

Sub-pathway: D-glucose from alpha,alpha-trehalose
Step 1 of 1: Cytoplasmic trehalase, gene treF (STY4200), UniProt Q8Z277, EC 3.2.1.28
  alpha,alpha-trehalose + H2O = alpha-D-glucose + beta-D-glucose [RHEA:32675]
  Location: Cytoplasm
  Evidence for the pathway: by sequence model

Pathway: trehalose degradation (glycan degradation) in Salmonella typhi.
